Curated chemical-gene interactions, Comparative Toxicogenomics Database
Organism: Electrophorus electricus

Interactions in context:
- the compound analog inhibits the reaction [Isoflurophate results in decreased activity of ACHE protein] (PMID 24345352)
- the compound analog inhibits the reaction [Paraoxon results in decreased activity of ACHE protein] (PMID 24345352)
- the compound analog inhibits the reaction [Sarin results in decreased activity of ACHE protein] (PMID 24345352)

Compound: Oximes (MeSH D010091)
